B3GNT5, UDP-GlcNAc:betaGal beta-1,3-N-acetylglucosaminyltransferase 5 (Macaca mulatta)
============================================================

Lipid-related gene in the LIPID MAPS Proteome Database (LMP013871). Gene ID 705694. UniProt F6W1X2.

Alternate names: UDP-GlcNAc:betaGal beta-1,3-N-acetylglucosaminyltransferase 5;
Map Location: chromosome:2
KEGG pathways: Glycosphingolipid biosynthesis - lacto and neolacto series; Glycosphingolipid biosynthesis, lacto-series, LacCer => Lc4Cer; Glycosphingolipid biosynthesis, neolacto-series, LacCer => nLc4Cer; Metabolic pathways
GO function: beta-galactosyl-N-acetylglucosaminylgalactosylglucosyl-ceramide beta-1,3-acetylglucosaminyltransferase activity (IEA); galactosyltransferase activity (IEA); lipopolysaccharide N-acetylglucosaminyltransferase activity (IEA)
GO process: central nervous system development (IEA); protein glycosylation (IEA)
GO component: Golgi apparatus (IEA); integral component of membrane (IEA)
Domains: Glycosyl transferase, family 31